Ortholog: glycine cleavage system P protein (glycine dehydrogenase) subunit 2
KEGG ortholog K00283
Symbol: gcvPB
EC: 1.4.4.2

## Reactions catalysed
Glycine + Tetrahydrofolate + NAD+ <=> 5,10-Methylenetetrahydrofolate + Ammonia + CO2 + NADH + H+ (R01221)
Glycine + Lipoylprotein <=> [Protein]-S8-aminomethyldihydrolipoyllysine + CO2 (R03425)

## Pathways
Glycine, serine and threonine metabolism (map00260)
Glyoxylate and dicarboxylate metabolism (map00630)
One carbon pool by folate (map00670)
Lipoic acid metabolism (map00785)
Metabolic pathways (map01100)
Biosynthesis of secondary metabolites (map01110)
Carbon metabolism (map01200)

## Modules
Glycine cleavage system (M00621)

## Functional classification
Enzymes > 1. Oxidoreductases > 1.4  Acting on the CH-NH2 group of donors > 1.4.4  With a disulfide as acceptor > 1.4.4.2  glycine dehydrogenase (aminomethyl-transferring)

## Genes in model organisms
Bacillus subtilis subsp. subtilis 168: gcvPB

## Cross-references
COG: COG1003
GO: 0004375
